Ecoli-GEM: Glycerophospholipid Metabolism (part 1 of 2)
Organism: Escherichia coli str. K-12 substr. MG1655
246 reactions and 24 genes.

1. Acyl-(acyl carrier protein):phosphate acyltransferase (C12:0) (ACPPAT120)
   Dodecanoyl-ACP (n-C12:0ACP) + H+ + Phosphate → Acyl carrier protein + Dodecanoly-phosphate (n-C12:0)  (cytosol)
   Genes: acpP [b1094] and plsX [b1090]

2. Acyl-phosphate:glycerol-3-phosphate acyltransferase (C12:0) (APG3PAT120)
   Dodecanoly-phosphate (n-C12:0) + Glycerol 3-phosphate → 1-dodecanoyl-sn-glycerol 3-phosphate + H+ + Phosphate  (cytosol)
   Genes: plsY [b3059]

3. 1-tetradecanoyl-sn-glycerol 3-phosphate O-acyltransferase (n-C12:0) (AGPAT120), EC 2.3.1.51
   1-dodecanoyl-sn-glycerol 3-phosphate + Dodecanoyl-ACP (n-C12:0ACP) → Acyl carrier protein + 1,2-didodecanoyl-sn-glycerol 3-phosphate  (cytosol)
   Genes: plsC [b3018]

4. CDP-diacylglycerol synthetase (n-C12:0) (DASYN120), EC 2.7.7.41
   CTP + H+ + 1,2-didodecanoyl-sn-glycerol 3-phosphate → CDP-1,2-didodecanoylglycerol + Diphosphate  (cytosol)
   Genes: cdsA [b0175]

5. CDP-Diacylglycerol pyrophostatase (n-C12:0) (CDAPPA120), EC 3.6.1.26
   CDP-1,2-didodecanoylglycerol + H2O → CMP + 2 H+ + 1,2-didodecanoyl-sn-glycerol 3-phosphate  (cytosol)
   Genes: cdh [b3918]

6. Phosphatidate phosphatase (n-C12:0) (PAPA120)
   H2O + 1,2-didodecanoyl-sn-glycerol 3-phosphate → 1,2-Diacyl-sn-glycerol (didodecanoyl, n-C12:0) + Phosphate  (cytosol)
   Genes: pgpB [b1278]

7. Diacylglycerol kinase (n-C12:0) (DAGK120)
   1,2-Diacyl-sn-glycerol (didodecanoyl, n-C12:0) + ATP → ADP + H+ + 1,2-didodecanoyl-sn-glycerol 3-phosphate  (cytosol)
   Genes: dgkA [b4042]

8. Phosphatidylglycerol synthase (n-C12:0) (PGSA120), EC 2.7.8.5
   CDP-1,2-didodecanoylglycerol + Glycerol 3-phosphate → CMP + H+ + Phosphatidylglycerophosphate (didodecanoyl, n-C12:0)  (cytosol)
   Genes: pgsA [b1912]

9. Phosphatidylglycerol phosphate phosphatase (n-C14:0) (PGPP120), EC 3.1.3.27
   H2O + Phosphatidylglycerophosphate (didodecanoyl, n-C12:0) → Phosphatidylglycerol (didodecanoyl, n-C12:0) + Phosphate  (cytosol)
   Genes: pgpA [b0418] or pgpB [b1278]

10. Lysophospholipase L2 (acyltransferase, 2-acyl-glycerophosphoethanolamine, n-C12:0) (LPLIPAL2ATE120)
   2-Acyl-sn-glycero-3-phosphoethanolamine (n-C12:0) + Phosphatidylglycerol (didodecanoyl, n-C12:0) → Acyl phosphatidylglycerol (n-C12:0) + Sn-Glycero-3-phosphoethanolamine  (cytosol)
   Genes: pldB [b3825]

11. Glycerophosphodiester phosphodiesterase (Glycerophosphoethanolamine) (GPDDA2), EC 3.1.4.46, 3.1.4.2
   Sn-Glycero-3-phosphoethanolamine + H2O → Ethanolamine + Glycerol 3-phosphate + H+  (cytosol)
   Genes: ugpQ [b3449]

12. Acyl-phosphate:glycerol-3-phosphate acyltransferase (C14:0) (APG3PAT140)
   Glycerol 3-phosphate + Tetradecanoyl-phosphate (n-C14:0) → 1-tetradecanoyl-sn-glycerol 3-phosphate + H+ + Phosphate  (cytosol)
   Genes: plsY [b3059]

13. 1-tetradecanoyl-sn-glycerol 3-phosphate O-acyltransferase (n-C14:0) (AGPAT140), EC 2.3.1.51
   1-tetradecanoyl-sn-glycerol 3-phosphate + Myristoyl-ACP (n-C14:0ACP) → Acyl carrier protein + 1,2-ditetradecanoyl-sn-glycerol 3-phosphate  (cytosol)
   Genes: plsC [b3018]

14. CDP-diacylglycerol synthetase (n-C14:0) (DASYN140), EC 2.7.7.41
   CTP + H+ + 1,2-ditetradecanoyl-sn-glycerol 3-phosphate → CDP-1,2-ditetradecanoylglycerol + Diphosphate  (cytosol)
   Genes: cdsA [b0175]

15. CDP-Diacylglycerol pyrophostatase (n-C14:0) (CDAPPA140), EC 3.6.1.26
   CDP-1,2-ditetradecanoylglycerol + H2O → CMP + 2 H+ + 1,2-ditetradecanoyl-sn-glycerol 3-phosphate  (cytosol)
   Genes: cdh [b3918]

16. Phosphatidate phosphatase (n-C14:0) (PAPA140)
   H2O + 1,2-ditetradecanoyl-sn-glycerol 3-phosphate → 1,2-Diacyl-sn-glycerol (ditetradecanoyl, n-C14:0) + Phosphate  (cytosol)
   Genes: pgpB [b1278]

17. Diacylglycerol kinase (n-C14:0) (DAGK140)
   1,2-Diacyl-sn-glycerol (ditetradecanoyl, n-C14:0) + ATP → ADP + H+ + 1,2-ditetradecanoyl-sn-glycerol 3-phosphate  (cytosol)
   Genes: dgkA [b4042]

18. Phosphatidylglycerol synthase (n-C14:0) (PGSA140)
   CDP-1,2-ditetradecanoylglycerol + Glycerol 3-phosphate → CMP + H+ + Phosphatidylglycerophosphate (ditetradecanoyl, n-C14:0)  (cytosol)
   Genes: pgsA [b1912]

19. Phosphatidylglycerol phosphate phosphatase (n-C14:0) (PGPP140)
   H2O + Phosphatidylglycerophosphate (ditetradecanoyl, n-C14:0) → Phosphatidylglycerol (ditetradecanoyl, n-C14:0) + Phosphate  (cytosol)
   Genes: pgpA [b0418] or pgpB [b1278]

20. Lysophospholipase L2 (acyltransferase, 2-acyl-glycerophosphoethanolamine, n-C14:0) (LPLIPAL2ATE140)
   2-Acyl-sn-glycero-3-phosphoethanolamine (n-C14:0) + Phosphatidylglycerol (ditetradecanoyl, n-C14:0) → Acyl phosphatidylglycerol (n-C14:0) + Sn-Glycero-3-phosphoethanolamine  (cytosol)
   Genes: pldB [b3825]

21. Lysophospholipase L2 (acyltransferase, 2-acyl-glycerophosphoglycerol, n-C14:0) (LPLIPAL2ATG140)
   2-Acyl-sn-glycero-3-phosphoglycerol (n-C14:0) + Phosphatidylglycerol (ditetradecanoyl, n-C14:0) → Acyl phosphatidylglycerol (n-C14:0) + Glycerophosphoglycerol  (cytosol)
   Genes: pldB [b3825]

22. Glycerophosphodiester phosphodiesterase (Glycerophosphoglycerol) (GPDDA4), EC 3.1.4.46
   Glycerophosphoglycerol + H2O → Glycerol 3-phosphate + Glycerol + H+  (cytosol)
   Genes: ugpQ [b3449]

23. Acyl-phosphate:glycerol-3-phosphate acyltransferase (C14:1) (APG3PAT141)
   Glycerol 3-phosphate + Tetradecanoyl-phosphate (n-C14:1) → 1-tetradec-7-enoyl-sn-glycerol 3-phosphate + H+ + Phosphate  (cytosol)
   Genes: plsY [b3059]

24. 1-tetradec-7-enoyl-sn-glycerol 3-phosphate O-acyltransferase (n-C14:1) (AGPAT141), EC 2.3.1.51
   1-tetradec-7-enoyl-sn-glycerol 3-phosphate + Cis-tetradec-7-enoyl-[acyl-carrier protein] (n-C14:1) → Acyl carrier protein + 1,2-ditetradec-7-enoyl-sn-glycerol 3-phosphate  (cytosol)
   Genes: plsC [b3018]

25. CDP-diacylglycerol synthetase (n-C14:1) (DASYN141), EC 2.7.7.41
   CTP + H+ + 1,2-ditetradec-7-enoyl-sn-glycerol 3-phosphate → CDP-1,2-ditetradec-7-enoylglycerol + Diphosphate  (cytosol)
   Genes: cdsA [b0175]

26. CDP-Diacylglycerol pyrophostatase (n-C14:1) (CDAPPA141), EC 3.6.1.26
   CDP-1,2-ditetradec-7-enoylglycerol + H2O → CMP + 2 H+ + 1,2-ditetradec-7-enoyl-sn-glycerol 3-phosphate  (cytosol)
   Genes: cdh [b3918]

27. Phosphatidate phosphatase (n-C14:1) (PAPA141)
   H2O + 1,2-ditetradec-7-enoyl-sn-glycerol 3-phosphate → 1,2-Diacyl-sn-glycerol (ditetradec-7-enoyl, n-C14:1) + Phosphate  (cytosol)
   Genes: pgpB [b1278]

28. Diacylglycerol kinase (n-C14:1) (DAGK141)
   1,2-Diacyl-sn-glycerol (ditetradec-7-enoyl, n-C14:1) + ATP → ADP + H+ + 1,2-ditetradec-7-enoyl-sn-glycerol 3-phosphate  (cytosol)
   Genes: dgkA [b4042]

29. Phosphatidylglycerol synthase (n-C14:1) (PGSA141)
   CDP-1,2-ditetradec-7-enoylglycerol + Glycerol 3-phosphate → CMP + H+ + Phosphatidylglycerophosphate (ditetradec-7-enoyl, n-C14:1)  (cytosol)
   Genes: pgsA [b1912]

30. Phosphatidylglycerol phosphate phosphatase (n-C14:1) (PGPP141)
   H2O + Phosphatidylglycerophosphate (ditetradec-7-enoyl, n-C14:1) → Phosphatidylglycerol (ditetradec-7-enoyl, n-C14:1) + Phosphate  (cytosol)
   Genes: pgpA [b0418] or pgpB [b1278]

31. Lysophospholipase L2 (acyltransferase, 2-acyl-glycerophosphoethanolamine, n-C14:1) (LPLIPAL2ATE141)
   2-Acyl-sn-glycero-3-phosphoethanolamine (n-C14:1) + Phosphatidylglycerol (ditetradec-7-enoyl, n-C14:1) → Acyl phosphatidylglycerol (n-C14:1) + Sn-Glycero-3-phosphoethanolamine  (cytosol)
   Genes: pldB [b3825]

32. Lysophospholipase L2 (acyltransferase, 2-acyl-glycerophosphoglycerol, n-C14:1) (LPLIPAL2ATG141)
   2-Acyl-sn-glycero-3-phosphoglycerol (n-C14:1) + Phosphatidylglycerol (ditetradec-7-enoyl, n-C14:1) → Acyl phosphatidylglycerol (n-C14:1) + Glycerophosphoglycerol  (cytosol)
   Genes: pldB [b3825]

33. Phosphatidylserine syntase (n-C14:1) (PSSA141)
   CDP-1,2-ditetradec-7-enoylglycerol + L-Serine → CMP + H+ + Phosphatidylserine (ditetradec-7-enoyl, n-C14:1)  (cytosol)
   Genes: pssA [b2585]

34. Phosphatidylserine decarboxylase (n-C14:1) (PSD141)
   H+ + Phosphatidylserine (ditetradec-7-enoyl, n-C14:1) → CO2 + Phosphatidylethanolamine (ditetradec-7-enoyl, n-C14:1)  (cytosol)
   Genes: psd [b4160]

35. Acyl-phosphate:glycerol-3-phosphate acyltransferase (C16:0) (APG3PAT160)
   Glycerol 3-phosphate + Hexadecanoyl-phosphate (n-C16:0) → 1-hexadecanoyl-sn-glycerol 3-phosphate + H+ + Phosphate  (cytosol)
   Genes: plsY [b3059]

36. 1-hexadecanoyl-sn-glycerol 3-phosphate O-acyltransferase (n-C16:0) (AGPAT160), EC 2.3.1.51
   1-hexadecanoyl-sn-glycerol 3-phosphate + Palmitoyl-ACP (n-C16:0ACP) → Acyl carrier protein + 1,2-dihexadecanoyl-sn-glycerol 3-phosphate  (cytosol)
   Genes: plsC [b3018]

37. CDP-diacylglycerol synthetase (n-C16:0) (DASYN160), EC 2.7.7.41
   CTP + H+ + 1,2-dihexadecanoyl-sn-glycerol 3-phosphate → CDP-1,2-dihexadecanoylglycerol + Diphosphate  (cytosol)
   Genes: cdsA [b0175]

38. CDP-Diacylglycerol pyrophostatase (n-C16:0) (CDAPPA160), EC 3.6.1.26
   CDP-1,2-dihexadecanoylglycerol + H2O → CMP + 2 H+ + 1,2-dihexadecanoyl-sn-glycerol 3-phosphate  (cytosol)
   Genes: cdh [b3918]

39. Phosphatidate phosphatase (n-C16:0) (PAPA160), EC 3.1.3.4
   H2O + 1,2-dihexadecanoyl-sn-glycerol 3-phosphate → 1,2-Diacyl-sn-glycerol (dihexadecanoyl, n-C16:0) + Phosphate  (cytosol)
   Genes: pgpB [b1278]

40. Diacylglycerol kinase (n-C16:0) (DAGK160), EC 2.7.1.107
   1,2-Diacyl-sn-glycerol (dihexadecanoyl, n-C16:0) + ATP → ADP + H+ + 1,2-dihexadecanoyl-sn-glycerol 3-phosphate  (cytosol)
   Genes: dgkA [b4042]

41. Phosphatidylglycerol synthase (n-C16:0) (PGSA160), EC 2.7.8.5
   CDP-1,2-dihexadecanoylglycerol + Glycerol 3-phosphate → CMP + H+ + Phosphatidylglycerophosphate (dihexadecanoyl, n-C16:0)  (cytosol)
   Genes: pgsA [b1912]

42. Phosphatidylglycerol phosphate phosphatase (n-C16:0) (PGPP160), EC 3.1.3.27
   H2O + Phosphatidylglycerophosphate (dihexadecanoyl, n-C16:0) → Phosphatidylglycerol (dihexadecanoyl, n-C16:0) + Phosphate  (cytosol)
   Genes: pgpA [b0418] or pgpB [b1278]

43. Lysophospholipase L2 (acyltransferase, 2-acyl-glycerophosphoethanolamine, n-C16:0) (LPLIPAL2ATE160)
   2-Acyl-sn-glycero-3-phosphoethanolamine (n-C16:0) + Phosphatidylglycerol (dihexadecanoyl, n-C16:0) → Acyl phosphatidylglycerol (n-C16:0) + Sn-Glycero-3-phosphoethanolamine  (cytosol)
   Genes: pldB [b3825]

44. Lysophospholipase L2 (acyltransferase, 2-acyl-glycerophosphoglycerol, n-C16:0) (LPLIPAL2ATG160)
   2-Acyl-sn-glycero-3-phosphoglycerol (n-C16:0) + Phosphatidylglycerol (dihexadecanoyl, n-C16:0) → Acyl phosphatidylglycerol (n-C16:0) + Glycerophosphoglycerol  (cytosol)
   Genes: pldB [b3825]

45. Phosphatidylserine syntase (n-C16:0) (PSSA160), EC 2.7.8.8
   CDP-1,2-dihexadecanoylglycerol + L-Serine → CMP + H+ + Phosphatidylserine (dihexadecanoyl, n-C16:0)  (cytosol)
   Genes: pssA [b2585]

46. Phosphatidylserine decarboxylase (n-C16:0) (PSD160), EC 4.1.1.65
   H+ + Phosphatidylserine (dihexadecanoyl, n-C16:0) → CO2 + Phosphatidylethanolamine (dihexadecanoyl, n-C16:0)  (cytosol)
   Genes: psd [b4160]

47. Acyl-phosphate:glycerol-3-phosphate acyltransferase (C16:1) (APG3PAT161)
   Glycerol 3-phosphate + Hexadecanoyl-phosphate (n-C16:1) → 1-hexadec-9-enoyl-sn-glycerol 3-phosphate + H+ + Phosphate  (cytosol)
   Genes: plsY [b3059]

48. 1-hexadec-7-enoyl-sn-glycerol 3-phosphate O-acyltransferase (n-C16:1) (AGPAT161), EC 2.3.1.51
   1-hexadec-9-enoyl-sn-glycerol 3-phosphate + Cis-hexadec-9-enoyl-[acyl-carrier protein] (n-C16:1) → Acyl carrier protein + 1,2-dihexadec-9-enoyl-sn-glycerol 3-phosphate  (cytosol)
   Genes: plsC [b3018]

49. CDP-diacylglycerol synthetase (n-C16:1) (DASYN161), EC 2.7.7.41
   CTP + H+ + 1,2-dihexadec-9-enoyl-sn-glycerol 3-phosphate → CDP-1,2-dihexadec-9-enoylglycerol + Diphosphate  (cytosol)
   Genes: cdsA [b0175]

50. CDP-Diacylglycerol pyrophostatase (n-C16:1) (CDAPPA161), EC 3.6.1.26
   CDP-1,2-dihexadec-9-enoylglycerol + H2O → CMP + 2 H+ + 1,2-dihexadec-9-enoyl-sn-glycerol 3-phosphate  (cytosol)
   Genes: cdh [b3918]

51. Phosphatidate phosphatase (n-C16:1) (PAPA161)
   H2O + 1,2-dihexadec-9-enoyl-sn-glycerol 3-phosphate → 1,2-Diacyl-sn-glycerol (dihexadec-9-enoyl, n-C16:1) + Phosphate  (cytosol)
   Genes: pgpB [b1278]

52. Diacylglycerol kinase (n-C16:1) (DAGK161)
   1,2-Diacyl-sn-glycerol (dihexadec-9-enoyl, n-C16:1) + ATP → ADP + H+ + 1,2-dihexadec-9-enoyl-sn-glycerol 3-phosphate  (cytosol)
   Genes: dgkA [b4042]

53. Phosphatidylglycerol synthase (n-C16:1) (PGSA161), EC 2.7.8.5
   CDP-1,2-dihexadec-9-enoylglycerol + Glycerol 3-phosphate → CMP + H+ + Phosphatidylglycerophosphate (dihexadec-9-enoyl, n-C16:1)  (cytosol)
   Genes: pgsA [b1912]

54. Phosphatidylglycerol phosphate phosphatase (n-C16:1) (PGPP161), EC 3.1.3.27
   H2O + Phosphatidylglycerophosphate (dihexadec-9-enoyl, n-C16:1) → Phosphatidylglycerol (dihexadec-9-enoyl, n-C16:1) + Phosphate  (cytosol)
   Genes: pgpA [b0418] or pgpB [b1278]

55. Cyclopropane fatty acid synthase (Phosphatidylglycerol, n-C16:0) (CFAS160G), EC 2.1.1.79
   2 S-Adenosyl-L-methionine + Phosphatidylglycerol (dihexadec-9-enoyl, n-C16:1) → 2 S-Adenosyl-L-homocysteine + Cyclopropane phosphatidylglycerol (dihexadec-9,10-cyclo-anoyl, n-C16:0 cyclo) + 2 H+  (cytosol)
   Genes: cfa [b1661]

56. Lysophospholipase L2 (acyltransferase, 2-acyl-glycerophosphoethanolamine, n-C16:1) (LPLIPAL2ATE161)
   2-Acyl-sn-glycero-3-phosphoethanolamine (n-C16:1) + Phosphatidylglycerol (dihexadec-9-enoyl, n-C16:1) → Acyl phosphatidylglycerol (n-C16:1) + Sn-Glycero-3-phosphoethanolamine  (cytosol)
   Genes: pldB [b3825]

57. Lysophospholipase L2 (acyltransferase, 2-acyl-glycerophosphoglycerol, n-C16:1) (LPLIPAL2ATG161)
   2-Acyl-sn-glycero-3-phosphoglycerol (n-C16:1) + Phosphatidylglycerol (dihexadec-9-enoyl, n-C16:1) → Acyl phosphatidylglycerol (n-C16:1) + Glycerophosphoglycerol  (cytosol)
   Genes: pldB [b3825]

58. Phosphatidylserine syntase (n-C16:1) (PSSA161), EC 2.7.8.8
   CDP-1,2-dihexadec-9-enoylglycerol + L-Serine → CMP + H+ + Phosphatidylserine (dihexadec-9-enoyl, n-C16:1)  (cytosol)
   Genes: pssA [b2585]

59. Phosphatidylserine decarboxylase (n-C16:1) (PSD161), EC 4.1.1.65
   H+ + Phosphatidylserine (dihexadec-9-enoyl, n-C16:1) → CO2 + Phosphatidylethanolamine (dihexadec-9enoyl, n-C16:1)  (cytosol)
   Genes: psd [b4160]

60. Cyclopropane fatty acid synthase (Phosphatidylethanolamine, n-C16:0) (CFAS160E), EC 2.1.1.79
   2 S-Adenosyl-L-methionine + Phosphatidylethanolamine (dihexadec-9enoyl, n-C16:1) → 2 S-Adenosyl-L-homocysteine + Cyclopropane phosphatidylethanolamine (dihexadec-9,10-cyclo-anoyl, n-C16:0 cyclo) + 2 H+  (cytosol)
   Genes: cfa [b1661]

61. Acyl-phosphate:glycerol-3-phosphate acyltransferase (C18:0) (APG3PAT180)
   Glycerol 3-phosphate + Octadecanoyl-phosphate (n-C18:0) → 1-octadecanoyl-sn-glycerol 3-phosphate + H+ + Phosphate  (cytosol)
   Genes: plsY [b3059]

62. 1-octadecanoyl-sn-glycerol 3-phosphate O-acyltransferase (n-C18:0) (AGPAT180), EC 2.3.1.51
   1-octadecanoyl-sn-glycerol 3-phosphate + Octadecanoyl-ACP (n-C18:0ACP) → Acyl carrier protein + 1,2-dioctadecanoyl-sn-glycerol 3-phosphate  (cytosol)
   Genes: plsC [b3018]

63. CDP-diacylglycerol synthetase (n-C18:0) (DASYN180), EC 2.7.7.41
   CTP + H+ + 1,2-dioctadecanoyl-sn-glycerol 3-phosphate → CDP-1,2-dioctadecanoylglycerol + Diphosphate  (cytosol)
   Genes: cdsA [b0175]

64. CDP-Diacylglycerol pyrophostatase (n-C18:0) (CDAPPA180), EC 3.6.1.26
   CDP-1,2-dioctadecanoylglycerol + H2O → CMP + 2 H+ + 1,2-dioctadecanoyl-sn-glycerol 3-phosphate  (cytosol)
   Genes: cdh [b3918]

65. Phosphatidate phosphatase (n-C18:0) (PAPA180)
   H2O + 1,2-dioctadecanoyl-sn-glycerol 3-phosphate → 1,2-Diacyl-sn-glycerol (dioctadecanoyl, n-C18:0) + Phosphate  (cytosol)
   Genes: pgpB [b1278]

66. Diacylglycerol kinase (n-C18:0) (DAGK180)
   1,2-Diacyl-sn-glycerol (dioctadecanoyl, n-C18:0) + ATP → ADP + H+ + 1,2-dioctadecanoyl-sn-glycerol 3-phosphate  (cytosol)
   Genes: dgkA [b4042]

67. Phosphatidylglycerol synthase (n-C18:0) (PGSA180), EC 2.7.8.5
   CDP-1,2-dioctadecanoylglycerol + Glycerol 3-phosphate → CMP + H+ + Phosphatidylglycerophosphate (dioctadecanoyl, n-C18:0)  (cytosol)
   Genes: pgsA [b1912]

68. Phosphatidylglycerol phosphate phosphatase (n-C18:0) (PGPP180), EC 3.1.3.27
   H2O + Phosphatidylglycerophosphate (dioctadecanoyl, n-C18:0) → Phosphatidylglycerol (dioctadecanoyl, n-C18:0) + Phosphate  (cytosol)
   Genes: pgpA [b0418] or pgpB [b1278]

69. Lysophospholipase L2 (acyltransferase, 2-acyl-glycerophosphoethanolamine, n-C18:0) (LPLIPAL2ATE180)
   2-Acyl-sn-glycero-3-phosphoethanolamine (n-C18:0) + Phosphatidylglycerol (dioctadecanoyl, n-C18:0) → Acyl phosphatidylglycerol (n-C18:0) + Sn-Glycero-3-phosphoethanolamine  (cytosol)
   Genes: pldB [b3825]

70. Lysophospholipase L2 (acyltransferase, 2-acyl-glycerophosphoglycerol, n-C18:0) (LPLIPAL2ATG180)
   2-Acyl-sn-glycero-3-phosphoglycerol (n-C18:0) + Phosphatidylglycerol (dioctadecanoyl, n-C18:0) → Acyl phosphatidylglycerol (n-C18:0) + Glycerophosphoglycerol  (cytosol)
   Genes: pldB [b3825]

71. Phosphatidylserine syntase (n-C18:0) (PSSA180), EC 2.7.8.8
   CDP-1,2-dioctadecanoylglycerol + L-Serine → CMP + H+ + Phosphatidylserine (dioctadecanoyl, n-C18:0)  (cytosol)
   Genes: pssA [b2585]

72. Phosphatidylserine decarboxylase (n-C18:0) (PSD180), EC 4.1.1.65
   H+ + Phosphatidylserine (dioctadecanoyl, n-C18:0) → CO2 + Phosphatidylethanolamine (dioctadecanoyl, n-C18:0)  (cytosol)
   Genes: psd [b4160]

73. Acyl-phosphate:glycerol-3-phosphate acyltransferase (C18:1) (APG3PAT181)
   Glycerol 3-phosphate + Octadecanoyl-phosphate (n-C18:1) → 1-octadec-11-enoyl-sn-glycerol 3-phosphate + H+ + Phosphate  (cytosol)
   Genes: plsY [b3059]

74. 1-octadec-7-enoyl-sn-glycerol 3-phosphate O-acyltransferase (n-C18:1) (AGPAT181), EC 2.3.1.51
   1-octadec-11-enoyl-sn-glycerol 3-phosphate + Cis-octadec-11-enoyl-[acyl-carrier protein] (n-C18:1) → Acyl carrier protein + 1,2-dioctadec-11-enoyl-sn-glycerol 3-phosphate  (cytosol)
   Genes: plsC [b3018]

75. CDP-diacylglycerol synthetase (n-C18:1) (DASYN181), EC 2.7.7.41
   CTP + H+ + 1,2-dioctadec-11-enoyl-sn-glycerol 3-phosphate → CDP-1,2-dioctadec-11-enoylglycerol + Diphosphate  (cytosol)
   Genes: cdsA [b0175]

76. CDP-Diacylglycerol pyrophostatase (n-C18:1) (CDAPPA181), EC 3.6.1.26
   CDP-1,2-dioctadec-11-enoylglycerol + H2O → CMP + 2 H+ + 1,2-dioctadec-11-enoyl-sn-glycerol 3-phosphate  (cytosol)
   Genes: cdh [b3918]

77. Phosphatidate phosphatase (n-C18:1) (PAPA181)
   H2O + 1,2-dioctadec-11-enoyl-sn-glycerol 3-phosphate → 1,2-Diacyl-sn-glycerol (dioctadec-11-enoyl, n-C18:1) + Phosphate  (cytosol)
   Genes: pgpB [b1278]

78. Diacylglycerol kinase (n-C18:1) (DAGK181)
   1,2-Diacyl-sn-glycerol (dioctadec-11-enoyl, n-C18:1) + ATP → ADP + H+ + 1,2-dioctadec-11-enoyl-sn-glycerol 3-phosphate  (cytosol)
   Genes: dgkA [b4042]

79. Phosphatidylglycerol synthase (n-C18:1) (PGSA181), EC 2.7.8.5
   CDP-1,2-dioctadec-11-enoylglycerol + Glycerol 3-phosphate → CMP + H+ + Phosphatidylglycerophosphate (dioctadec-11-enoyl, n-C18:1)  (cytosol)
   Genes: pgsA [b1912]

80. Phosphatidylglycerol phosphate phosphatase (n-C18:1) (PGPP181), EC 3.1.3.27
   H2O + Phosphatidylglycerophosphate (dioctadec-11-enoyl, n-C18:1) → Phosphatidylglycerol (dioctadec-11-enoyl, n-C18:1) + Phosphate  (cytosol)
   Genes: pgpB [b1278] or pgpA [b0418]

81. Cyclopropane fatty acid synthase (Phosphatidylglycerol, n-C18:0) (CFAS180G), EC 2.1.1.79
   2 S-Adenosyl-L-methionine + Phosphatidylglycerol (dioctadec-11-enoyl, n-C18:1) → 2 S-Adenosyl-L-homocysteine + Cyclopropane phosphatidylglycerol (dioctadec-11,12-cyclo-anoyl, n-C18:0 cyclo) + 2 H+  (cytosol)
   Genes: cfa [b1661]

82. Lysophospholipase L2 (acyltransferase, 2-acyl-glycerophosphoethanolamine, n-C18:1) (LPLIPAL2ATE181)
   2-Acyl-sn-glycero-3-phosphoethanolamine (n-C18:1) + Phosphatidylglycerol (dioctadec-11-enoyl, n-C18:1) → Acyl phosphatidylglycerol (n-C18:1) + Sn-Glycero-3-phosphoethanolamine  (cytosol)
   Genes: pldB [b3825]

83. Lysophospholipase L2 (acyltransferase, 2-acyl-glycerophosphoglycerol, n-C18:1) (LPLIPAL2ATG181)
   2-Acyl-sn-glycero-3-phosphoglycerol (n-C18:1) + Phosphatidylglycerol (dioctadec-11-enoyl, n-C18:1) → Acyl phosphatidylglycerol (n-C18:1) + Glycerophosphoglycerol  (cytosol)
   Genes: pldB [b3825]

84. Phosphatidylserine syntase (n-C18:1) (PSSA181), EC 2.7.8.8
   CDP-1,2-dioctadec-11-enoylglycerol + L-Serine → CMP + H+ + Phosphatidylserine (dioctadec-11-enoyl, n-C18:1)  (cytosol)
   Genes: pssA [b2585]

85. Phosphatidylserine decarboxylase (n-C18:1) (PSD181), EC 4.1.1.65
   H+ + Phosphatidylserine (dioctadec-11-enoyl, n-C18:1) → CO2 + Phosphatidylethanolamine (dioctadec-11-enoyl, n-C18:1)  (cytosol)
   Genes: psd [b4160]

86. Cyclopropane fatty acid synthase (Phosphatidylethanolamine, n-C18:0) (CFAS180E), EC 2.1.1.79
   2 S-Adenosyl-L-methionine + Phosphatidylethanolamine (dioctadec-11-enoyl, n-C18:1) → 2 S-Adenosyl-L-homocysteine + Cyclopropane phosphatidylethanolamine (dioctadec-11,12-cyclo-anoyl, n-C18:0 cyclo) + 2 H+  (cytosol)
   Genes: cfa [b1661]

87. Glycerol-3-phosphate acyltransferase (C12:0) (G3PAT120), EC 2.3.1.15
   Dodecanoyl-ACP (n-C12:0ACP) + Glycerol 3-phosphate → 1-dodecanoyl-sn-glycerol 3-phosphate + Acyl carrier protein  (cytosol)
   Genes: acpP [b1094] and plsB [b4041]

88. Glycerol-3-phosphate acyltransferase (C14:0) (G3PAT140), EC 2.3.1.15
   Glycerol 3-phosphate + Myristoyl-ACP (n-C14:0ACP) → 1-tetradecanoyl-sn-glycerol 3-phosphate + Acyl carrier protein  (cytosol)
   Genes: acpP [b1094] and plsB [b4041]

89. Glycerol-3-phosphate acyltransferase (C14:1) (G3PAT141), EC 2.3.1.15
   Glycerol 3-phosphate + Cis-tetradec-7-enoyl-[acyl-carrier protein] (n-C14:1) → 1-tetradec-7-enoyl-sn-glycerol 3-phosphate + Acyl carrier protein  (cytosol)
   Genes: acpP [b1094] and plsB [b4041]

90. Glycerol-3-phosphate acyltransferase (C16:0) (G3PAT160), EC 2.3.1.15
   Glycerol 3-phosphate + Palmitoyl-ACP (n-C16:0ACP) → 1-hexadecanoyl-sn-glycerol 3-phosphate + Acyl carrier protein  (cytosol)
   Genes: acpP [b1094] and plsB [b4041]

91. Glycerol-3-phosphate acyltransferase (C16:1) (G3PAT161), EC 2.3.1.15
   Glycerol 3-phosphate + Cis-hexadec-9-enoyl-[acyl-carrier protein] (n-C16:1) → 1-hexadec-9-enoyl-sn-glycerol 3-phosphate + Acyl carrier protein  (cytosol)
   Genes: acpP [b1094] and plsB [b4041]

92. Glycerol-3-phosphate acyltransferase (C18:0) (G3PAT180), EC 2.3.1.15
   Glycerol 3-phosphate + Octadecanoyl-ACP (n-C18:0ACP) → 1-octadecanoyl-sn-glycerol 3-phosphate + Acyl carrier protein  (cytosol)
   Genes: acpP [b1094] and plsB [b4041]

93. Glycerol-3-phosphate acyltransferase (C18:1) (G3PAT181), EC 2.3.1.15
   Glycerol 3-phosphate + Cis-octadec-11-enoyl-[acyl-carrier protein] (n-C18:1) → 1-octadec-11-enoyl-sn-glycerol 3-phosphate + Acyl carrier protein  (cytosol)
   Genes: acpP [b1094] and plsB [b4041]

94. Phosphatidylserine syntase (n-C14:0) (PSSA140)
   CDP-1,2-ditetradecanoylglycerol + L-Serine → CMP + H+ + Phosphatidylserine (ditetradecanoyl, n-C14:0)  (cytosol)
   Genes: pssA [b2585]

95. Phosphatidylserine decarboxylase (n-C14:0) (PSD140)
   H+ + Phosphatidylserine (ditetradecanoyl, n-C14:0) → CO2 + Phosphatidylethanolamine (ditetradecanoyl, n-C14:0)  (cytosol)
   Genes: psd [b4160]

96. Lysophospholipase L2 (acyltransferase, 2-acyl-glycerophosphoglycerol, n-C12:0) (LPLIPAL2ATG120)
   2-Acyl-sn-glycero-3-phosphoglycerol (n-C12:0) + Phosphatidylglycerol (didodecanoyl, n-C12:0) → Acyl phosphatidylglycerol (n-C12:0) + Glycerophosphoglycerol  (cytosol)
   Genes: pldB [b3825]

97. Phosphatidylserine syntase (n-C12:0) (PSSA120), EC 2.7.8.8
   CDP-1,2-didodecanoylglycerol + L-Serine → CMP + H+ + Phosphatidylserine (didodecanoyl, n-C12:0)  (cytosol)
   Genes: pssA [b2585]

98. Phosphatidylserine decarboxylase (n-C12:0) (PSD120), EC 4.1.1.65
   H+ + Phosphatidylserine (didodecanoyl, n-C12:0) → CO2 + Phosphatidylethanolamine (didodecanoyl, n-C12:0)  (cytosol)
   Genes: psd [b4160]

99. Acylphosphatase (C12:0) (APH120)
   Dodecanoly-phosphate (n-C12:0) + H2O → Dodecanoate (n-C12:0) + 2 H+ + Phosphate  (cytosol)
   Genes: yccX [b0968]

100. 2-acyl-glycerophospho-ethanolamine acyltransferase (n-C12:0) (2AGPEAT120)
   2-Acyl-sn-glycero-3-phosphoethanolamine (n-C12:0) + ATP + Dodecanoate (n-C12:0) → AMP + Phosphatidylethanolamine (didodecanoyl, n-C12:0) + Diphosphate  (cytosol)
   Genes: aas [b2836]

101. 2-acyl-glycerophospho-glycerol acyltransferase (n-C12:0) (2AGPGAT120)
   2-Acyl-sn-glycero-3-phosphoglycerol (n-C12:0) + ATP + Dodecanoate (n-C12:0) → AMP + Phosphatidylglycerol (didodecanoyl, n-C12:0) + Diphosphate  (cytosol)
   Genes: aas [b2836]

102. Acyl-(acyl carrier protein):phosphate acyltransferase (C14:0) (ACPPAT140)
   H+ + Myristoyl-ACP (n-C14:0ACP) + Phosphate → Acyl carrier protein + Tetradecanoyl-phosphate (n-C14:0)  (cytosol)
   Genes: acpP [b1094] and plsX [b1090]

103. Acylphosphatase (C14:0) (APH140)
   H2O + Tetradecanoyl-phosphate (n-C14:0) → 2 H+ + Phosphate + Tetradecanoate (n-C14:0)  (cytosol)
   Genes: yccX [b0968]

104. 2-acyl-glycerophospho-ethanolamine acyltransferase (n-C14:0) (2AGPEAT140)
   2-Acyl-sn-glycero-3-phosphoethanolamine (n-C14:0) + ATP + Tetradecanoate (n-C14:0) → AMP + Phosphatidylethanolamine (ditetradecanoyl, n-C14:0) + Diphosphate  (cytosol)
   Genes: aas [b2836]

105. 2-acyl-glycerophospho-glycerol acyltransferase (n-C14:0) (2AGPGAT140)
   2-Acyl-sn-glycero-3-phosphoglycerol (n-C14:0) + ATP + Tetradecanoate (n-C14:0) → AMP + Phosphatidylglycerol (ditetradecanoyl, n-C14:0) + Diphosphate  (cytosol)
   Genes: aas [b2836]

106. Acyl-(acyl carrier protein):phosphate acyltransferase (C14:1) (ACPPAT141)
   H+ + Phosphate + Cis-tetradec-7-enoyl-[acyl-carrier protein] (n-C14:1) → Acyl carrier protein + Tetradecanoyl-phosphate (n-C14:1)  (cytosol)
   Genes: acpP [b1094] and plsX [b1090]

107. Acylphosphatase (C14:1) (APH141)
   H2O + Tetradecanoyl-phosphate (n-C14:1) → 2 H+ + Phosphate + Tetradecenoate (n-C14:1)  (cytosol)
   Genes: yccX [b0968]

108. 2-acyl-glycerophospho-ethanolamine acyltransferase (n-C14:1) (2AGPEAT141)
   2-Acyl-sn-glycero-3-phosphoethanolamine (n-C14:1) + ATP + Tetradecenoate (n-C14:1) → AMP + Phosphatidylethanolamine (ditetradec-7-enoyl, n-C14:1) + Diphosphate  (cytosol)
   Genes: aas [b2836]

109. 2-acyl-glycerophospho-glycerol acyltransferase (n-C14:1) (2AGPGAT141)
   2-Acyl-sn-glycero-3-phosphoglycerol (n-C14:1) + ATP + Tetradecenoate (n-C14:1) → AMP + Phosphatidylglycerol (ditetradec-7-enoyl, n-C14:1) + Diphosphate  (cytosol)
   Genes: aas [b2836]

110. Acyl-(acyl carrier protein):phosphate acyltransferase (C16:0) (ACPPAT160)
   H+ + Palmitoyl-ACP (n-C16:0ACP) + Phosphate → Acyl carrier protein + Hexadecanoyl-phosphate (n-C16:0)  (cytosol)
   Genes: acpP [b1094] and plsX [b1090]

111. Acylphosphatase (C16:0) (APH160)
   H2O + Hexadecanoyl-phosphate (n-C16:0) → 2 H+ + Hexadecanoate (n-C16:0) + Phosphate  (cytosol)
   Genes: yccX [b0968]

112. 2-acyl-glycerophospho-ethanolamine acyltransferase (n-C16:0) (2AGPEAT160), EC 2.3.1.40
   2-Acyl-sn-glycero-3-phosphoethanolamine (n-C16:0) + ATP + Hexadecanoate (n-C16:0) → AMP + Phosphatidylethanolamine (dihexadecanoyl, n-C16:0) + Diphosphate  (cytosol)
   Genes: aas [b2836]

113. 2-acyl-glycerophospho-glycerol acyltransferase (n-C16:0) (2AGPGAT160)
   2-Acyl-sn-glycero-3-phosphoglycerol (n-C16:0) + ATP + Hexadecanoate (n-C16:0) → AMP + Phosphatidylglycerol (dihexadecanoyl, n-C16:0) + Diphosphate  (cytosol)
   Genes: aas [b2836]

114. Acyl-(acyl carrier protein):phosphate acyltransferase (C16:1) (ACPPAT161)
   H+ + Cis-hexadec-9-enoyl-[acyl-carrier protein] (n-C16:1) + Phosphate → Acyl carrier protein + Hexadecanoyl-phosphate (n-C16:1)  (cytosol)
   Genes: acpP [b1094] and plsX [b1090]

115. Acylphosphatase (C16:1) (APH161)
   H2O + Hexadecanoyl-phosphate (n-C16:1) → 2 H+ + Hexadecenoate (n-C16:1) + Phosphate  (cytosol)
   Genes: yccX [b0968]

116. 2-acyl-glycerophospho-ethanolamine acyltransferase (n-C16:1) (2AGPEAT161)
   2-Acyl-sn-glycero-3-phosphoethanolamine (n-C16:1) + ATP + Hexadecenoate (n-C16:1) → AMP + Phosphatidylethanolamine (dihexadec-9enoyl, n-C16:1) + Diphosphate  (cytosol)
   Genes: aas [b2836]

117. 2-acyl-glycerophospho-glycerol acyltransferase (n-C16:1) (2AGPGAT161)
   2-Acyl-sn-glycero-3-phosphoglycerol (n-C16:1) + ATP + Hexadecenoate (n-C16:1) → AMP + Phosphatidylglycerol (dihexadec-9-enoyl, n-C16:1) + Diphosphate  (cytosol)
   Genes: aas [b2836]

118. Acyl-(acyl carrier protein):phosphate acyltransferase (C18:0) (ACPPAT180)
   H+ + Octadecanoyl-ACP (n-C18:0ACP) + Phosphate → Acyl carrier protein + Octadecanoyl-phosphate (n-C18:0)  (cytosol)
   Genes: acpP [b1094] and plsX [b1090]

119. Acylphosphatase (C18:0) (APH180)
   H2O + Octadecanoyl-phosphate (n-C18:0) → 2 H+ + Octadecanoate (n-C18:0) + Phosphate  (cytosol)
   Genes: yccX [b0968]

120. 2-acyl-glycerophospho-ethanolamine acyltransferase (n-C18:0) (2AGPEAT180), EC 2.3.1.40
   2-Acyl-sn-glycero-3-phosphoethanolamine (n-C18:0) + ATP + Octadecanoate (n-C18:0) → AMP + Phosphatidylethanolamine (dioctadecanoyl, n-C18:0) + Diphosphate  (cytosol)
   Genes: aas [b2836]

121. 2-acyl-glycerophospho-glycerol acyltransferase (n-C18:0) (2AGPGAT180)
   2-Acyl-sn-glycero-3-phosphoglycerol (n-C18:0) + ATP + Octadecanoate (n-C18:0) → AMP + Phosphatidylglycerol (dioctadecanoyl, n-C18:0) + Diphosphate  (cytosol)
   Genes: aas [b2836]

122. Acyl-(acyl carrier protein):phosphate acyltransferase (C18:1) (ACPPAT181)
   H+ + Cis-octadec-11-enoyl-[acyl-carrier protein] (n-C18:1) + Phosphate → Acyl carrier protein + Octadecanoyl-phosphate (n-C18:1)  (cytosol)
   Genes: acpP [b1094] and plsX [b1090]

123. Acylphosphatase (C18:1) (APH181)
   H2O + Octadecanoyl-phosphate (n-C18:1) → 2 H+ + Octadecenoate (n-C18:1) + Phosphate  (cytosol)
   Genes: yccX [b0968]

124. 2-acyl-glycerophospho-ethanolamine acyltransferase (n-C18:1) (2AGPEAT181)
   2-Acyl-sn-glycero-3-phosphoethanolamine (n-C18:1) + ATP + Octadecenoate (n-C18:1) → AMP + Phosphatidylethanolamine (dioctadec-11-enoyl, n-C18:1) + Diphosphate  (cytosol)
   Genes: aas [b2836]